Candidate Homo sapiens genes, from OCR of the figure and alias matching: AR, ELK1, JUN, FOS

Caption: Mechanisms of arsenic-induced acquired androgen independence. Abbreviations: AR, androgen receptor; ARE, androgen responsive element; As, arsenic; GF, growth factors; MAPK, mitogen-activated protein kinase; MAPKK, MAPK kinase; MAPKKK, MAPK kinase kinase; PSA, prostate-specific antigen. It is known that exposure to arsenic initiates GF receptor signaling and Ras-dependent activation of MEK1/2 and ERK1/2. (A) As prostate cancer progresses to androgen independence, the growth factors production increases. Growth factor signal transduction pathways have been shown to stimulate AR activation. All these growth factors use the Ras/MAPK pathway for a portion of their signal transduction. Binding of GF results in dimerization, autophosphorylation of the receptor, and tyrosine phosphorylation of other proteins. The GF receptor activates ras which in turn activates Raf, which phosphorylates and activates MEK, which in turn, phophorylates and activates ERK. Activated MAPK can regulate targets in the cytosol and also translocate to the nucleus causing phosphorylation of transcription factors such as c-Fos to create AP-1 and ELK-1, which contribute to proliferation. (B) HER-2/neu promotes phosphorylation of AR at multiple sites even in the presence of very low androgen levels. HER-2/neu indirectly activates MAPK. MAPK might phosphorylate the AR, creating an androgen-independent receptor.
Paper: Inorganic Arsenic and Human Prostate Cancer. Lamia Benbrahim-Tallaa, et al. Environ Health Perspect. 2008 Feb;116(2):158-164. PMC2235216, F1
Pathway figure: Arsenic-induced acquired androgen independence
